Organism: Homo sapiens
Source: CORUM
Cell line: LentiX293T cells
Purification: cross-linking study
Reference: PMID 26621707

Subunits (3):
- ACVR1 (activin A receptor type 1): Activin receptor type-1
- INHBA (inhibin subunit beta A): Inhibin beta A chain; 2 copies
- ACVR2B (activin A receptor type 2B): Activin receptor type-2B

Complex: ACVR1-ACVR2B-INHBA complex
Binding of activin A (homodimer of inhibin beta A chain (INHBA)) to ALK2 receptor is enhanced in the presence of either ACVR2A- or ACVR2B-receptor.
Synonyms: Activin A-Alk2-ACVR2B complex
Functions: transforming growth factor beta receptor signaling pathway; activin receptor signaling pathway
